MNXR188812: N-Ribosylnicotinamide Exchange

Reaction: beta-nicotinamide D-riboside [side 1] = beta-nicotinamide D-riboside [side 2]
Mass and charge balanced. Transport between compartments.
Compounds:
- beta-nicotinamide D-riboside (MNXM1101283; chebi:15927), C11H15N2O5, charge 1, SMILES NC(=O)C1=C[N+]([C@@H]2O[C@H](CO)[C@@H](O)[C@H]2O)=CC=C1

The same reaction in each source database:
- BiGG EX_rnam_e (N-Ribosylnicotinamide Exchange): N Ribosylnicotinamide C11H15N2O5 [model boundary] = N Ribosylnicotinamide C11H15N2O5 [extracellular]
- BiGG RNAMtex (Nicotinamide riboside transport into periplasm): N Ribosylnicotinamide C11H15N2O5 [periplasm] = N Ribosylnicotinamide C11H15N2O5 [extracellular]
- BiGG RNAMtpp (Nicotinamide riboside transport): N Ribosylnicotinamide C11H15N2O5 [cytosol] = N Ribosylnicotinamide C11H15N2O5 [periplasm]
- MetaCyc TRANS-RXN0-481: 1-(beta-D ribofuranosyl)nicotinamide [outside] => 1-(beta-D ribofuranosyl)nicotinamide [inside]
- Rhea 33163: beta-nicotinamide D-riboside(in) = beta-nicotinamide D-riboside(out)
- ModelSEED rxn29221 (TRANS-RXN0-481.cp; Nicotinamide riboside transport): N-Ribosylnicotinamide [outside] = N-Ribosylnicotinamide [inside]
- ModelSEED rxn30522 (TRANS-RXNAVI-26433.ce.brachyexp.NICOTINAMIDE_RIBOSE_NICOTINAMIDE_RIBOSE; Nicotinamide riboside transport; TRANS-RXN0-481.cp): N-Ribosylnicotinamide [outside] = N-Ribosylnicotinamide [inside]
